(3-methylbenzyl)succinate (cpd22030) in ModelSEED biochemistry

formula C12H12O4, charge -2, mass 222.0; SMILES Cc1cccc(CC(CC(=O)[O-])C(=O)[O-])c1; InChIKey OHQFGTDAUDLCBG-UHFFFAOYSA-L

Synonyms: 3-methylbenzylsuccinate

MetaCyc 3-METHYLBENZYLSUCCINATE

Formed in:
- Fumarate + m-Xylene <=> (3-methylbenzyl)succinate (rxn25560)
Consumed in:
- Succinyl-CoA + (3-methylbenzyl)succinate <=> Succinate + (3-methylbenzyl)succinyl-CoA (rxn25563)